MNXR149146: 1,4-beta-D-Glucan glucohydrolase

Reaction: alpha-maltoheptaose + H2O = D-glucose + beta-D-cellohexaose
Mass and charge balanced.
Compounds:
- alpha-maltoheptaose (MNXM1104130; chebi:61954), C42H72O36, charge 0, SMILES OC[C@H]1O[C@H](O[C@H]2[C@H](O)[C@@H](O)[C@@H](O[C@H]3[C@H](O)[C@@H](O)[C@@H](O[C@H]4[C@H](O)[C@@H](O)[C@@H](O[C@H]5[C@H](O)[C@@H](O)[C@@H](O[C@H]6[C@H](O)[C@@H](O)[C@@H](O[C@H]7[C@H](O)[C@@H](O)[C@@H](O)O[C@@H]7CO)O[C@@H]6CO)O[C@@H]5CO)O[C@@H]4CO)O[C@@H]3CO)O[C@@H]2CO)[C@H](O)[C@@H](O)[C@@H]1O
- H2O (WATER; mnx:WATER), H2O, charge 0, SMILES [H]O[H]
- D-glucose (MNXM1364061; chebi:4167), C6H12O6, charge 0, SMILES OC[C@H]1OC(O)[C@H](O)[C@@H](O)[C@@H]1O
- beta-D-cellohexaose (MNXM736496; chebi:49533), C36H62O31, charge 0, SMILES OC[C@H]1O[C@@H](O[C@H]2[C@H](O)[C@@H](O)[C@H](O[C@H]3[C@H](O)[C@@H](O)[C@H](O[C@H]4[C@H](O)[C@@H](O)[C@H](O[C@H]5[C@H](O)[C@@H](O)[C@H](O[C@H]6[C@H](O)[C@@H](O)[C@H](O)O[C@@H]6CO)O[C@@H]5CO)O[C@@H]4CO)O[C@@H]3CO)O[C@@H]2CO)[C@H](O)[C@@H](O)[C@@H]1O
EC numbers: 3.2.1.74 (glucan 1,4-beta-glucosidase)

The same reaction in each source database:
- ModelSEED rxn03487 (1,4-beta-D-Glucan glucohydrolase; R05141): H2O + Celloheptaose = D-Glucose + Cellohexaose
